Curated chemical-gene interactions, Comparative Toxicogenomics Database
Organism: Bos taurus

Interactions in context:
- [LHB protein co-treated with the compound] results in increased expression of and results in increased activity of HSD11B1 protein (PMID 23325624)
- [LHB protein co-treated with the compound] results in increased expression of HSD11B1 mRNA (PMID 23325624)
- the compound inhibits the reaction [Dinoprostone results in decreased susceptibility to [TNF protein co-treated with IFNG protein]] (PMID 18463360)
- the compound inhibits the reaction [Dinoprost results in decreased susceptibility to [TNF protein co-treated with IFNG protein]] (PMID 18463360)

Compound: onapristone (MeSH C053238)
